Metabolic Phenotyping in Prostate Cancer Using Multi-Omics Approaches
Metabolic Phenotyping in Prostate Cancer Using Multi-Omics Approaches. Nuria Gómez-Cebrián, et al. Cancers (Basel). 2022 Feb;14(3):596. PMC8833769, F2

Overview of metabolic pathways most consistently reported to be altered in PCa in the multi-omics studies reviewed in this article, including: hexosamine biosynthesis pathway [,], purine metabolism [], fatty acid synthesis [,,], amino acid metabolism [], TCA cycle [,], glutathione metabolism [], glutaminolysis [,] and polyamine metabolism [,]. Thick lines highlight the metabolic pathways found to be upregulated in PCa tumors when compared with benign prostate tissue. References corresponding to the multi-omic studies describing alterations in each metabolic pathway are included. α-KG: alpha-ketoglutarate, Fructose-6P: fructose-6-phosphate, Glucosamine-6P: glucosamine-6-phosphate, Glucose-6P: glucose-6-phosphate, IMP: inosine monophosphate, PRPP: phosphoribosyl diphosphate, Ribose-5P: ribose-5-phosphate.
